AQP6
Organism: Homo sapiens
Identifier: Q13520
Protein name: Aquaporin-6

Regulation collected from pathway and interaction resources:
CALM1 (Calmodulin-1) acts on AQP6 [CellTalkDB, Fantom5, iTALK; PMID 32196115]
CALM2 (Calmodulin-2) acts on AQP6 [CellTalkDB, Fantom5, iTALK; PMID 32196115]
CALM3 (Calmodulin-3) acts on AQP6 [CellTalkDB, Fantom5, iTALK; PMID 32196115]

Intercellular roles and location: intracellular, peripheral, transmembrane, transporter